Transport systems of one family in the Transporter Classification Database (Viral Fusion Pores).

GAG polyprotein; contains matrix proteins p16, capsid protein p25 and nucleocapsid protein p14 (442aas).
  Example: cell-cell fusion protein, p14 of Reovirus Visna lentivirus from the GAG polyprotein (degraded to p14 and other products) (P23425) [Retro-transcribing viruses]
  Substrates: molecule
  Protein: S7 (Q8JU56) - Non-structural protein 5 - Aquareovirus C (isolate Golden shiner/USA/GSRV/1977) (AQRV-C) - 1 TMS - Host membrane / Single-pass membrane protein
  PMIDs: 1847257

The Atlantic salmon reovirus fusion-associated small transmembrane (FAST) cell fusogenic protein, p22, of 198 aas and 1 TMS (Ciechonska and Duncan 2014). It induces cell-cell fusion and syncytium formation (Racine et al. 2009).
  Example: p22 of atlantic salmon reovirus [Reovirus]
  Substrates: molecule
  Protein: C0L0N0 - Fusion-associated small transmembrane protein - Atlantic salmon reovirus Canada-2009 - 1 TMS

Non-structural protein 5, S7, of 146 aas.
  Example: S7 of Aquareovirus C (AQRV-C) [Reovirus]
  Substrates: molecule
  Protein: QBX90058.1 - FAST protein - Atlantic halibut reovirus - 1 TMS

The NS22 protein of 207 aas
  Example: NS22 of the Fall chinook aquareovirus
  Protein: YP_009351842.1 - NS22 - Fall chinook aquareovirus - 1 TMS

FAST protein of 188 aas
  Example: FAST protein of Atlantic halibut reovirus

This is The Reovirus FAST Fusion Protein (R-FAST) Family (TC 1.G.7).